Targeted therapy pathways.Notes: Protein kinase B (AKT) is a serine/threonine-specific protein kinase that affects glucose metabolism, apoptosis, cell proliferation, transcription and cell migration
Gastrointestinal stromal tumor mesenchymal neoplasms: the offspring that choose the wrong path. Nikolaos Machairiotis, et al. J Multidiscip Healthc. 2013;6:127-131. PMC3621649, Figure 1

Targeted therapy pathways.Notes: Protein kinase B (AKT) is a serine/threonine-specific protein kinase that affects glucose metabolism, apoptosis, cell proliferation, transcription and cell migration. Together, RAS, c-RAF, MEK 1/2, RAS, and ERK 1/2 comprise the MAPK–ERK pathway, which is a chain of proteins in the cell that communicates a signal from a receptor on the surface of the cell to the DNA in the nucleus of the cell; it is also known as the “Ras–Raf–MEK–ERK pathway.” Janus kinase (JAK) is a family of intracellular, non-receptor tyrosine kinases that transduce cytokine-mediated signals via the JAK–STAT pathway. Phosphoinositide 3-kinase (PI3K) is an important signaling pathway for growth control, metabolism, and translation initiation. The active sites of tyrosine kinases each have a binding site for adenosine triphosphate (ATP).Abbreviations: ERK, extracellular signal-regulated kinases; MAPK, mitogen-activated protein kinases; MTOR, mammalian target of rapamycin; STAT, signal transducer and activator of transcription.

Possible Homo sapiens genes, matched automatically to the figure's text: STAT2, STAT1, STAT3, MTOR
